AFAP1L1 (actin filament associated protein 1-like 1)
Signalling relations curated in SPIKE. Organism: Homo sapiens.

- Upstream: ATM regulates (effect not stated) AFAP1L1 by phosphorylation. Homolog of Mice gene IAI173486 ID 106877 [Matsuoka 2007, PMID 17525332]
- Interacts with: TRIP6 (IP) [PMID 17353931]